Reaction catalysed:
- 7,8-dihydroneopterin + O2 = 7,8-dihydroxanthopterin + glycolaldehyde + formate + H(+)
Rhea reactions: 7,8-dihydroneopterin + O2 = 7,8-dihydroxanthopterin + glycolaldehyde + formate + H(+) (RHEA:45332)
Pathways recorded on its proteins:
- Cofactor biosynthesis; tetrahydrofolate biosynthesis; 2-amino-4-hydroxy-6-hydroxymethyl-7,8-dihydropteridine diphosphate from 7,8-dihydroneopterin triphosphate (4)

Swiss-Prot proteins (4 in 4 organisms):
- Mycobacterium bovis (strain ATCC BAA-935 / AF2122/97): folB (P0A581)
- Mycobacterium leprae (strain TN): folB (O69529)
- Mycobacterium tuberculosis (strain ATCC 25618 / H37Rv): folB (P9WNC5)
- Mycobacterium tuberculosis (strain CDC 1551 / Oshkosh): folB (P9WNC4)

This is EC 1.13.11.81, 7,8-dihydroneopterin oxygenase.
Class: Oxidoreductases (EC 1.-.-.-) > Acting on single donors with incorporation of molecular oxygen (oxygenases). The oxygen incorporated need not be derived from O2 (EC 1.13.-.-) > With incorporation of two atoms of oxygen (EC 1.13.11.-)
Comments:
- The enzyme from the bacterium Mycobacterium tuberculosis is multifunctional and also catalyzes the epimerisation of the 2'-hydroxy group of 7,8-dihydroneopterin (EC 5.1.99.8) and the reaction of EC 4.1.2.25.
